Tfg (MGI:MGI:1338041)
Organism: Mus musculus
Type: Gene Ontology causal activity model

Annotated activities:
- Tfg has identical protein binding; input Tfg [PMID 11591653]
- Tfg has protein binding; input Amer2 [PMID 11591653]
- Tfg has protein binding; input Rnf135 [PMID 11591653]
- Tfg has protein binding; input Ndc80 [PMID 11591653]
- Tfg has protein binding; input Pik3r1 [PMID 11591653]
- Tfg has protein binding; input P35545 [PMID 11591653]
- Tfg has protein binding; input Scp2 [PMID 11591653]
- Tfg has protein binding; input Tssk1 [PMID 11591653]
- Tfg has protein binding; input Chst14 [PMID 11591653]
- Tfg has protein binding; input Med21 [PMID 11591653]